COQ7: pathway-derived functional interactions
Reactome functional interaction network. Organism: Homo sapiens.

COQ7 acts on [activation, same complex] COQ3, COQ4, COQ5.
COQ7 acts on and is acted on by [activation, same complex] COQ6.
COQ7 is acted on by [activation, same complex, same reaction] COQ8A, COQ8B.
COQ7 is acted on by [expression control] ATF3, TP53.
COQ7 is functionally linked, without direction, to [same complex, same reaction] COQ9.